Sodium Cyanide
Canis lupus familiaris, Comparative Toxicogenomics Database, MeSH D012966

Effects on cell and tissue processes:
- Clonidine promotes the reaction [Sodium Cyanide results in increased vasoconstriction], in Cardiovascular System (PMID 909057)
- Sodium Cyanide results in increased vasoconstriction, in Cardiovascular System (PMID 909057)
